Left side:
- leukotriene B4 [leukotriene B4(1−)] (inside): CHEBI:57461; formula C20H31O4, charge -1; SMILES CCCCC/C=C\C[C@@H](O)/C=C/C=C/C=C\[C@@H](O)CCCC(=O)[O-]
- ATP [ATP(4−)]: CHEBI:30616; formula C10H12N5O13P3, charge -4; SMILES Nc1ncnc2c1ncn2[C@@H]1O[C@H](COP(=O)([O-])OP(=O)([O-])OP(=O)([O-])[O-])[C@@H](O)[C@H]1O
- H2O [water]: CHEBI:15377; formula H2O, charge 0; SMILES O
Right side:
- leukotriene B4 [leukotriene B4(1−)] (outside): CHEBI:57461; formula C20H31O4, charge -1; SMILES CCCCC/C=C\C[C@@H](O)/C=C/C=C/C=C\[C@@H](O)CCCC(=O)[O-]
- ADP [ADP(3−)]: CHEBI:456216; formula C10H12N5O10P2, charge -3; SMILES Nc1ncnc2c1ncn2[C@@H]1O[C@H](COP(=O)([O-])OP(=O)([O-])[O-])[C@@H](O)[C@H]1O
- phosphate [hydrogenphosphate]: CHEBI:43474; formula HO4P, charge -2; SMILES O=P([O-])([O-])O
- H(+) [hydron]: CHEBI:15378; formula H, charge 1; SMILES [H+]
Reaction SMILES (left to right): CCCCC/C=C\C[C@@H](O)/C=C/C=C/C=C\[C@@H](O)CCCC(=O)[O-].NC1=NC=NC2=C1N=CN2[C@@H]1O[C@H](COP(=O)([O-])OP(=O)([O-])OP(=O)([O-])[O-])[C@@H](O)[C@H]1O.[H]O[H]>>CCCCC/C=C\C[C@@H](O)/C=C/C=C/C=C\[C@@H](O)CCCC(=O)[O-].NC1=NC=NC2=C1N=CN2[C@@H]1O[C@H](COP(=O)([O-])OP(=O)([O-])[O-])[C@@H](O)[C@H]1O.O=P([O-])([O-])O.[H+]
Status: approved, transport across a membrane, chemically balanced.

Enzymes curated in Swiss-Prot (4 proteins, 4 organisms):
- Homo sapiens (Human): ABCC4, ATP-binding cassette sub-family C member 4 (O15439; physiological direction left-to-right; experimental; PMID:17959747)
- Bos taurus (Bovine): ABCC4, ATP-binding cassette sub-family C member 4 (A0AAA9T569; by similarity)
- Mus musculus (Mouse): Abcc4, ATP-binding cassette sub-family C member 4 (E9Q236; by similarity)
- Rattus norvegicus (Rat): Abcc4, ATP-binding cassette subfamily C member 4 (F1M3J4; by similarity)

Literature: PMID:17959747

These participants make up RHEA:66424: leukotriene B4(in) + ATP + H2O = leukotriene B4(out) + ADP + phosphate + H(+)
